Tyrosine metabolism in an unnamed organism
Subsystem of Model Exported from COBRA Toolbox (BioModels MODEL2408040004), a genome-scale metabolic model of an unnamed organism. It holds 2 reactions.

1. PTT19, EC 2.6.1.1, 2.6.1.9, 2.6.1.57
   L-Glutamate + Phenylpyruvate ⇌ L-Phenylalanine + 2-Oxoglutarate  (cytoplasm)

2. PTT21, EC 2.6.1.1, 2.6.1.9, 2.6.1.57
   L-Glutamate + 3-(4-Hydroxyphenyl)pyruvate ⇌ L-Tyrosine + 2-Oxoglutarate  (cytoplasm)